# ncWNT
Organism: Homo sapiens
Source: CellChatDB, pathway

Members (17):
- FZD1, FZD10, FZD2, FZD3, FZD4, FZD5, FZD6, FZD7, FZD8, FZD9, MCAM, ROR1, ROR2, RYK, WNT11, WNT5A, WNT5B